Reaction: benzyl isothiocyanate = benzyl thiocyanate
Mass and charge balanced.
Compounds:
- benzyl isothiocyanate (MNXM3923; chebi:17484), C8H7NS, charge 0, SMILES S=C=NCC1=CC=CC=C1
- benzyl thiocyanate (MNXM3924; chebi:16017), C8H7NS, charge 0, SMILES N#CSCC1=CC=CC=C1

The same reaction in each source database:
- KEGG: Benzyl thiocyanate <=> Benzyl isothiocyanate
- MetaCyc: benzylisothiocyanate = benzylthiocyanate
- Rhea: benzyl isothiocyanate = benzyl thiocyanate
- ModelSEED: Benzyl thiocyanate = Benzyl isothiocyanate

Names: benzyl-thiocyanate isomerase; Benzyl-thiocyanate isomerase; R04010; isothiocyanate isomerase; thiocyanate isomerase
EC numbers: 5.99.1.1 (thiocyanate isomerase)
Source identifiers: KEGG R04010, MetaCyc THIOCYANATE-ISOMERASE-RXN, Rhea 10004, ModelSEED rxn02818
MetaNetX MNXR108587
